Caption: A model for release of Cdc2 from cyclin B by the 26S proteasome. First, cyclin B complexed with Cdc2 is polyubiquitinated by an APC/C-dependent pathway at exit from M phase. Second, the lid of the 19S regulatory particle recognizes and tethers polyubiquitinated cyclin B that remains associated with Cdc2. Third, the cyclin B–Cdc2 complex is unfolded and dissociated by the chaperone-like activity of the base of the 19S regulatory particle with the aid of the α ring of the 20S proteasome. The translocation of unfolded cyclin B to the 20S proteasome may be required for further unfolding of cyclin B, and both processes may be coupled to each other. Finally, the unfolded cyclin B is translocated and degraded in the hollow center (β rings of the 20S proteasome) in which all catalytic sites are located. The inhibitory step by MG115 in the present study is indicated by the proteasome inhibitor.
Paper: A nonproteolytic function of the proteasome is required for the dissociation of Cdc2 and cyclin B at the end of M phase. Atsuya Nishiyama, et al. Genes Dev. 2000 Sep 15;14(18):2344-2357. PMC316931, F8
Pathway figure: A model for release of Cdc2 from cyclin B by the 26S proteasome
